Mir3968 (MGI:MGI:4950407)
GO-CAM causal activity model. Organism: Mus musculus.

Other statements:
- Mir3968 (part of RISC complex) [direct assay: PMID 23185045]